3-hydroxypimeloyl-[acp]-methyl-ester hydro-lyase
KEGG reaction R10121

## Equation
3-Hydroxypimeloyl-[acp] methyl ester <=> Enoylpimeloyl-[acp] methyl ester + H2O

## Compounds
* H2O (C00001, H2O)
* 3-Hydroxypimeloyl-[acp] methyl ester (C20377, C8H13O4SR)
* Enoylpimeloyl-[acp] methyl ester (C20378, C8H11O3SR)

## Substrate-product pairs
* 3-Hydroxypimeloyl-[acp] methyl ester / Enoylpimeloyl-[acp] methyl ester (RC01095)

## Pathways
* Biotin metabolism (map00780)
* Metabolic pathways (map01100)
* Biosynthesis of cofactors (map01240)

## Modules
* Pimeloyl-ACP biosynthesis, BioC-BioH pathway, malonyl-ACP => pimeloyl-ACP (M00572)

## Enzymes
* 3-hydroxyacyl-[acyl-carrier-protein] dehydratase (EC 4.2.1.59)

## Orthologs
* 3-hydroxyacyl-[acyl-carrier-protein] dehydratase (fabZ, K02372): Arabidopsis AT2G22230, AT5G10160; E. coli fabZ
